A drug

Properties:
* Formula: C6H12O6. H2O
* Exact mass: 198.0740
* Mol weight: 198.17

Efficacy:
* Replenisher (fluid and nutrient)

This drug is Dextrose (USP).
KEGG drug D02325
Also called: Glucose hydrate (JP18); alpha-D-Glucose monohydrate; Dextrose monohydrate; Cartose (TN)

Products:
* 25% DEXTROSE INFANT (HF Acquisition Co. LLC), 50% DEXTROSE (HF Acquisition Co LLC), CP2D (GVS TM), DEXTROSE (B. Braun Medical), DEXTROSE (B. Braun Medical), DEXTROSE (B. Braun Medical), DEXTROSE (Baxter Healthcare Company), DEXTROSE (Baxter Healthcare Company), DEXTROSE (Baxter Healthcare Company), DEXTROSE (Baxter Healthcare Company), DEXTROSE (Baxter Healthcare Corporation), DEXTROSE (Baxter Healthcare Corporation), DEXTROSE (Baxter Healthcare Corporation), DEXTROSE (Baxter Healthcare Corporation), DEXTROSE (HF Acquisition Co LLC), DEXTROSE (Henry Schein), DEXTROSE (Henry Schein), DEXTROSE (Hospira), DEXTROSE (Hospira), DEXTROSE (Hospira), DEXTROSE (ICU Medical), DEXTROSE (ICU Medical), DEXTROSE (ICU Medical), DEXTROSE (ICU Medical), DEXTROSE (Medical Purchasing Solutions), DEXTROSE (Medical Purchasing Solutions), DEXTROSE (Medical Purchasing Solutions), DEXTROSE (ProPharma Distribution), DEXTROSE (REMEDYREPACK), DEXTROSE (REMEDYREPACK), INFANT DEXTROSE (Henry Schein)

Classification:
* Anatomical Therapeutic Chemical (ATC) classification > B BLOOD AND BLOOD FORMING ORGANS > B05 BLOOD SUBSTITUTES AND PERFUSION SOLUTIONS > B05C IRRIGATING SOLUTIONS > B05CX Other irrigating solutions > B05CX01 Glucose
* Anatomical Therapeutic Chemical (ATC) classification > V VARIOUS > V04 DIAGNOSTIC AGENTS > V04C OTHER DIAGNOSTIC AGENTS > V04CA Tests for diabetes > V04CA02 Glucose
* Anatomical Therapeutic Chemical (ATC) classification > V VARIOUS > V06 GENERAL NUTRIENTS > V06D OTHER NUTRIENTS > V06DC Carbohydrates > V06DC01 Glucose
* Drugs listed in the Japanese Pharmacopoeia > Chemicals

Comment:
* ATC code: B05CX01 V04CA02 V06DC01
* Chemical structure group: DG00188
* Product (DG00188): D00009<JP> D02325<US>
* Product (mixture): D02953<US> D02954<US> D02955<US>

Cross-references:
* CAS: 14431-43-7
* PubChem: 7849384
* LigandBox: D02325
* NIKKAJI: J1.592.029G
